Reaction: Small laccase (SLAC) <-> Small laccase (SLAC) (inactive) (SABIO-RK)

Streptomyces coelicolor: laccase (EC 1.10.3.2), SCO6712 (Q9XAL8).
  Small laccase (SLAC) => Small laccase (SLAC) (inactive)
Streptomyces coelicolor: laccase (EC 1.10.3.2), SCO6712 (Q9XAL8).
  Small laccase (SLAC) => Small laccase (SLAC) (inactive)
Streptomyces coelicolor: laccase (EC 1.10.3.2), SCO6712 (Q9XAL8).
  Small laccase (SLAC) => Small laccase (SLAC) (inactive)
Streptomyces coelicolor: laccase (EC 1.10.3.2), SCO6712 (Q9XAL8).
  Small laccase (SLAC) => Small laccase (SLAC) (inactive)
Streptomyces coelicolor: laccase (EC 1.10.3.2), SCO6712 (Q9XAL8).
  Small laccase (SLAC) => Small laccase (SLAC) (inactive)